# NFKB1 (nuclear factor kappa B subunit 1)

Organism: Homo sapiens
Source: TRRUST v2
Content: regulatory links found by sentence-based text mining and checked by hand

Activated targets (126):
- SELE (selectin E): PMID 10946302, 12408953, 12885753, 19422386, 8878392
- TLR2 (toll like receptor 2): PMID 12686724, 19779021
- PLAU (plasminogen activator, urokinase): PMID 11689575, 17407600, 20352621
- HBEGF (heparin binding EGF like growth factor): PMID 22641673
- NOX5 (NADPH oxidase 5): PMID 22348975
- CTSB (cathepsin B): PMID 15102937, 18598236
- NCAM1 (neural cell adhesion molecule 1): PMID 19091137
- IFNB1 (interferon beta 1): PMID 10074115, 12077266, 17496231, 15955070, 16125763, 17079305
- TFF1 (trefoil factor 1): PMID 17565651
- GATA3 (GATA binding protein 3): PMID 20660789
- OPTN (optineurin): PMID 19340308
- NOS2 (nitric oxide synthase 2): PMID 15350552, 17081374, 17720813, 18057724, 11438703, 15170030, 16283237, 16318585, 19766095
- SERPINB1 (serpin family B member 1): PMID 10861849
- LIPE (lipase E, hormone sensitive type): PMID 17272828
- MUC2 (mucin 2, oligomeric mucus/gel-forming): PMID 12686724, 18176092
- IRF4 (interferon regulatory factor 4): PMID 17018379
- PROX1 (prospero homeobox 1): PMID 19901262
- CXCL10 (C-X-C motif chemokine ligand 10): PMID 16982926, 20164184, 24701034, 16818736, 19479051, 24257594
- MMP14 (matrix metallopeptidase 14): PMID 19303700, 21627988
- FGF8 (fibroblast growth factor 8): PMID 16683270
- IRF1 (interferon regulatory factor 1): PMID 18694960, 12077266
- EBI3 (Epstein-Barr virus induced 3): PMID 9733827
- TF (transferrin): PMID 12744731, 22119392
- CCL2 (C-C motif chemokine ligand 2): PMID 10530453, 11512674, 12488502, 12647268, 16206198, 16764699, 20200316, 9388261, 10744656, 11006087, 11949945, 12218154 and 5 more
- TLR7 (toll like receptor 7): PMID 16423052, 20658750
- CCL22 (C-C motif chemokine ligand 22): PMID 17018379
- IRF7 (interferon regulatory factor 7): PMID 15265881, 16982926, 11877397
- ICAM1 (intercellular adhesion molecule 1): PMID 10092659, 10946302, 11463837, 11877286, 16317091, 16385502, 17121934, 19074768, 20173029, 22001597, 22708120, 9733827 and 17 more
- NOS3 (nitric oxide synthase 3): PMID 17081374, 17644577
- SDC1 (syndecan 1): PMID 16132527
- NLRP2 (NLR family pyrin domain containing 2): PMID 18056399
- TNFAIP3 (TNF alpha induced protein 3): PMID 11880364, 19343319, 10807933
- IL12A (interleukin 12A): PMID 18690006
- CCL19 (C-C motif chemokine ligand 19): PMID 20953353, 17182562
- CRHR1 (corticotropin releasing hormone receptor 1): PMID 20233629
- LPL (lipoprotein lipase): PMID 20200316
- PTAFR (platelet activating factor receptor): PMID 11502209
- LCN2 (lipocalin 2): PMID 15536164, 19707556, 20220144, 24391115
- PTHLH (parathyroid hormone like hormone): PMID 17554373
- CD80 (CD80 molecule): PMID 11359799, 12860928
- BIRC5 (baculoviral IAP repeat containing 5): PMID 17553314, 14739605, 20126979
- HPSE (heparanase): PMID 14558943, 17715045
- CXCL1 (C-X-C motif chemokine ligand 1): PMID 10530453, 15958549, 11112786, 16040075, 7479086
- TRAF1 (TNF receptor associated factor 1): PMID 11297551, 17018379, 19343319, 9733827, 10823821, 14991743, 17673602
- NOX4 (NADPH oxidase 4): PMID 20622120
- SLC25A27 (solute carrier family 25 member 27): PMID 20385226
- VCAM1 (vascular cell adhesion molecule 1): PMID 10329958, 10946302, 11359843, 16271621, 16317091, 16385502, 19281832, 19422386, 22708120, 10553096, 10833420, 16453001
- CD58 (CD58 molecule): PMID 9733827
- CD3G (CD3 gamma subunit of T-cell receptor complex): PMID 16219537
- CCND2 (cyclin D2): PMID 21790895
- CCR7 (C-C motif chemokine receptor 7): PMID 11830455, 19164127, 22158872
- CCL5 (C-C motif chemokine ligand 5): PMID 11478739, 9120310, 11259372, 11389171, 11413310, 12122011, 19786024
- MMP2 (matrix metallopeptidase 2): PMID 17498959, 19303700, 20352621
- CD40LG (CD40 ligand): PMID 11751888, 11160303, 11529914, 21243522
- IL17C (interleukin 17C): PMID 21628458
- MMP13 (matrix metallopeptidase 13): PMID 12734180, 19022820
- VEGFD (vascular endothelial growth factor D): PMID 18941249
- BMP2 (bone morphogenetic protein 2): PMID 16835229
- CDK4 (cyclin dependent kinase 4): PMID 18425349
- NOD2 (nucleotide binding oligomerization domain containing 2): PMID 12671897
- FAF1 (Fas associated factor 1): PMID 17046979
- CFTR (CF transmembrane conductance regulator): PMID 11114294
- ABCG2 (ATP binding cassette subfamily G member 2 (JR blood group)): PMID 10342828
- BGN (biglycan): PMID 15536164
- CSF1 (colony stimulating factor 1): PMID 18566389, 11949945
- MAT2A (methionine adenosyltransferase 2A): PMID 14530285
- IFNA1 (interferon alpha 1): PMID 8035474, 15331713
- CEACAM1 (CEA cell adhesion molecule 1): PMID 11306560
- PTGDS (prostaglandin D2 synthase): PMID 19094210
- GSTP1 (glutathione S-transferase pi 1): PMID 15013838
- CCL11 (C-C motif chemokine ligand 11): PMID 16604092, 10586089, 11076795, 14660485
- CXCR4 (C-X-C motif chemokine receptor 4): PMID 12690099, 20068066, 20157762
- TNF (tumor necrosis factor): PMID 10079106, 10748079, 11749970, 12058956, 12686724, 15013838, 16707469, 16916598, 17407192, 18057724, 20066113, 7876168 and 15 more
- PTGES (prostaglandin E synthase): PMID 17928629
- ADORA1 (adenosine A1 receptor): PMID 9547356
- FLT4 (fms related receptor tyrosine kinase 4): PMID 19901262
- FASLG (Fas ligand): PMID 12655294, 16770006, 10671224, 14563113, 15160330
- NOS1 (nitric oxide synthase 1): PMID 17081374
- CD40 (CD40 molecule): PMID 19164127, 9733827, 11027342, 11313274, 17031478
- RIPK2 (receptor interacting serine/threonine kinase 2): PMID 19693652
- TBX21 (T-box transcription factor 21): PMID 17407192
- HYAL1 (hyaluronidase 1): PMID 18718911
- B2M (beta-2-microglobulin): PMID 12480693
- CXCR2 (C-X-C motif chemokine receptor 2): PMID 19156404, 18555777
- PLIN1 (perilipin 1): PMID 17272828
- BRCA2 (BRCA2 DNA repair associated): PMID 10961992
- S100A6 (S100 calcium binding protein A6): PMID 12859951
- EGFR (epidermal growth factor receptor): PMID 17881446, 14678988
- GFAP (glial fibrillary acidic protein): PMID 16516312, 20471977
- UPP1 (uridine phosphorylase 1): PMID 20544543
- TNFRSF13C (TNF receptor superfamily member 13C): PMID 20025535
- NAMPT (nicotinamide phosphoribosyltransferase): PMID 16701870
- NOLC1 (nucleolar and coiled-body phosphoprotein 1): PMID 21266110
- CDH1 (cadherin 1): PMID 20683022
- TNFRSF10B (TNF receptor superfamily member 10b): PMID 18599488, 18523266, 19351839
- SNAI1 (snail family transcriptional repressor 1): PMID 17665043, 18477483, 19538137
- BCL2A1 (BCL2 related protein A1): PMID 11880364, 12665576, 19343319, 10733571, 17000776
- IL18 (interleukin 18): PMID 15963597, 17399992, 10227974
- CCL3 (C-C motif chemokine ligand 3): PMID 16982926, 11342414, 17707233
- IL2 (interleukin 2): PMID 11035116, 18207244, 19968887, 7623820, 7957556, 9233628, 11145913, 12027419, 15477007, 8814256, 8834450, 8977179 and 2 more
- IL1B (interleukin 1 beta): PMID 12686724, 14960579, 8413223, 8679226, 9878621, 10080875, 10963848, 16433741, 17707233, 18285351, 20336759, 9058643
- AGER (advanced glycosylation end-product specific receptor): PMID 18622638, 19616578
- CCR3 (C-C motif chemokine receptor 3): PMID 16604092
- TFF3 (trefoil factor 3): PMID 12912861, 12297725
- AMH (anti-Mullerian hormone): PMID 15383177
- IL23A (interleukin 23 subunit alpha): PMID 17569750, 17707233
- CCNB1 (cyclin B1): PMID 11861406, 19610058
- CFI (complement factor I): PMID 10630630
- FN1 (fibronectin 1): PMID 10649441, 10867646, 22223884
- IL1RN (interleukin 1 receptor antagonist): PMID 20032313
- CXCL12 (C-X-C motif chemokine ligand 12): PMID 17530707
- IL10 (interleukin 10): PMID 19124729, 9310124
- CD86 (CD86 molecule): PMID 15895390, 15949284, 18929846, 19164127, 10586028
- RGS4 (regulator of G protein signaling 4): PMID 18260825
- IL12B (interleukin 12B): PMID 14688340, 18690006, 10657616
- FOXP3 (forkhead box P3): PMID 20462637
- BCL3 (BCL3 transcription coactivator): PMID 11387332
- IFNG (interferon gamma): PMID 17407192, 18690006, 21243522, 9374532
- STK39 (serine/threonine kinase 39): PMID 18787102
- CCR2 (C-C motif chemokine receptor 2): PMID 19156404
- SOD2 (superoxide dismutase 2): PMID 11880364, 14515147, 19507253, 15330761, 18779124
- PLAUR (plasminogen activator, urokinase receptor): PMID 19020743, 12244126
- JUNB (JunB proto-oncogene, AP-1 transcription factor subunit): PMID 17018379
- MMP1 (matrix metallopeptidase 1): PMID 16278291, 16385502, 11376631, 16210649
- CRP (C-reactive protein): PMID 12667216, 17704137, 17513780
- CD83 (CD83 molecule): PMID 19164127, 12182451

Repressed targets (26):
- ABCA1 (ATP binding cassette subfamily A member 1): PMID 17135302
- AKT1 (AKT serine/threonine kinase 1): PMID 18031796
- AKT2 (AKT serine/threonine kinase 2): PMID 20514445
- ALOX5 (arachidonate 5-lipoxygenase): PMID 15517885
- AR (androgen receptor): PMID 15517885, 16619263
- BACE1 (beta-secretase 1): PMID 17385716
- BAX (BCL2 associated X, apoptosis regulator): PMID 18158998, 20056115
- BCL2L11 (BCL2 like 11): PMID 18223231
- BHMT (betaine--homocysteine S-methyltransferase): PMID 16953798
- CDKN1A (cyclin dependent kinase inhibitor 1A): PMID 18954936
- COL1A2 (collagen type I alpha 2 chain): PMID 10201951
- COL2A1 (collagen type II alpha 1 chain): PMID 19022820
- CTCF (CCCTC-binding factor): PMID 21912613
- CYP19A1 (cytochrome P450 family 19 subfamily A member 1): PMID 15459115
- EGR1 (early growth response 1): PMID 21983014
- EPCAM (epithelial cell adhesion molecule): PMID 11505407
- GKN2 (gastrokine 2): PMID 17595528
- HOXA9 (homeobox A9): PMID 18068911
- IL1A (interleukin 1 alpha): PMID 17612514
- LTC4S (leukotriene C4 synthase): PMID 12574384
- PDK4 (pyruvate dehydrogenase kinase 4): PMID 21625432
- REPS2 (RALBP1 associated Eps domain containing 2): PMID 15184881
- SERPINA3 (serpin family A member 3): PMID 11027208
- THBD (thrombomodulin): PMID 17211835, 22406829
- TIMP1 (TIMP metallopeptidase inhibitor 1): PMID 14600595, 11426939
- YY1 (YY1 transcription factor): PMID 16784892, 17438126

Targets reported both ways (24):
- ABCB1 (ATP binding cassette subfamily B member 1): PMID 19763573, 12527911, 18234965
- BCL2 (BCL2 apoptosis regulator): PMID 14978135, 18158998, 19259124, 20446017, 21503108, 12032828, 15120608, 18031796, 18566231, 14739605, 16022909, 16453001 and 5 more
- BCL2L1 (BCL2 like 1): PMID 12226754, 14978135, 15756023, 15856023, 15986355, 16904634, 18223231, 20066113, 15231833, 10733571, 10925251, 12176906 and 4 more
- BIRC2 (baculoviral IAP repeat containing 2): PMID 12010810, 15756023, 18566231, 12687011, 15050749, 16453001, 17673602, 20103608
- BIRC3 (baculoviral IAP repeat containing 3): PMID 10733571, 11297551, 11880364, 12010810, 19343319, 15231833, 15723831, 18566231, 10823821, 15050749, 17000776, 17673602
- CCND1 (cyclin D1): PMID 10464245, 11861406, 15756023, 15856023, 17407600, 18341653, 19263436, 22306268, 18566231, 10409765, 12894581, 16453001 and 6 more
- CFLAR (CASP8 and FADD like apoptosis regulator): PMID 15750764, 15986355, 19343319, 15723831, 18222423
- CXCL8 (C-X-C motif chemokine ligand 8): PMID 10506755, 10530453, 11297551, 11512674, 11564889, 12058956, 15350531, 15387324, 15688424, 15958549, 16701870, 16764699 and 33 more
- FAS (Fas cell surface death receptor): PMID 19628709, 9733827, 16784892, 10022897, 10871852, 16317104, 7528667
- HSD11B2 (hydroxysteroid 11-beta dehydrogenase 2): PMID 15659537
- IL6 (interleukin 6): PMID 10329846, 10903137, 11327783, 11504280, 12058956, 12887736, 14532843, 15756023, 16984731, 17040605, 17196927, 18057724 and 25 more
- KLK3 (kallikrein related peptidase 3): PMID 11909978, 15517885
- MCL1 (MCL1 apoptosis regulator, BCL2 family member): PMID 18223231, 18761050, 19303700
- MMP9 (matrix metallopeptidase 9): PMID 10359016, 12193473, 14600595, 15536164, 16014933, 16687076, 17121934, 17174275, 17186550, 17498959, 18056465, 18298869 and 24 more
- MYC (MYC proto-oncogene, bHLH transcription factor): PMID 17018379, 18566231, 11114727, 12894581, 17673602, 17944672, 18184402, 19469019, 19766095, 21790895
- NFKBIA (NFKB inhibitor alpha): PMID 12885753, 11744993, 10454561, 15499023, 17876798
- PTEN (phosphatase and tensin homolog): PMID 17334236, 19940030
- PTGS2 (prostaglandin-endoperoxide synthase 2): PMID 10827178, 12471036, 15368354, 15387324, 15547942, 15555528, 15997464, 16624933, 16820889, 18057724, 18294142, 19618291 and 16 more
- SERPINE1 (serpin family E member 1): PMID 11757833, 12675842, 15631825
- TLR3 (toll like receptor 3): PMID 20658750, 16423052
- TNFSF10 (TNF superfamily member 10): PMID 11544302, 20542572, 21243522
- TRAF2 (TNF receptor associated factor 2): PMID 15041463, 15723831, 19392652
- VEGFA (vascular endothelial growth factor A): PMID 15856023, 16684540, 17407600, 18056465, 15517885, 12160329, 17673602, 18184402, 20103608, 20538607
- XIAP (X-linked inhibitor of apoptosis): PMID 15041463, 15756023, 16157589, 18223231, 18566231, 18761050, 14739605, 16453001, 18978816

Targets, direction not stated (127):
- A2M (alpha-2-macroglobulin): PMID 11466367
- ADORA2A (adenosine A2a receptor): PMID 17082635
- ADORA3 (adenosine A3 receptor): PMID 17216675
- AGT (angiotensinogen): PMID 10628750, 8613256
- ALOX5AP (arachidonate 5-lipoxygenase activating protein): PMID 20194722
- ATF3 (activating transcription factor 3): PMID 24100018
- BDKRB1 (bradykinin receptor B1): PMID 15705059
- BST1 (bone marrow stromal cell antigen 1): PMID 9030974
- BTG2 (BTG anti-proliferation factor 2): PMID 17363596
- CARD8 (caspase recruitment domain family member 8): PMID 17878386
- CARM1 (coactivator associated arginine methyltransferase 1): PMID 20462455
- CASP3 (caspase 3): PMID 20056115
- CASP9 (caspase 9): PMID 20056115
- CCK (cholecystokinin): PMID 11022044
- CCL13 (C-C motif chemokine ligand 13): PMID 10049733
- CCL20 (C-C motif chemokine ligand 20): PMID 19939449, 22240809
- CCL4 (C-C motif chemokine ligand 4): PMID 11342414
- CCR5 (C-C motif chemokine receptor 5): PMID 12745546, 19469019, 9840284
- CD28 (CD28 molecule): PMID 16365455
- CD38 (CD38 molecule): PMID 17322278, 18341691, 18441094
- CD69 (CD69 molecule): PMID 10480634
- CD74 (CD74 molecule): PMID 8164652
- COL1A1 (collagen type I alpha 1 chain): PMID 11277268
- COL7A1 (collagen type VII alpha 1 chain): PMID 10086338
- CR2 (complement C3d receptor 2): PMID 12444129
- CREB3 (cAMP responsive element binding protein 3): PMID 17296613
- CRMP1 (collapsin response mediator protein 1): PMID 18782567
- CSF2 (colony stimulating factor 2): PMID 18285351
- CSNK2A1 (casein kinase 2 alpha 1): PMID 19027835
- CXCL2 (C-X-C motif chemokine ligand 2): PMID 17363596
- CXCL5 (C-X-C motif chemokine ligand 5): PMID 11559712
- CYP1A1 (cytochrome P450 family 1 subfamily A member 1): PMID 19928584
- CYP27B1 (cytochrome P450 family 27 subfamily B member 1): PMID 19928584
- CYP2E1 (cytochrome P450 family 2 subfamily E member 1): PMID 19928584
- CYP3A7 (cytochrome P450 family 3 subfamily A member 7): PMID 19928584
- DEFB4A (defensin beta 4A): PMID 11207625, 12682256
- DRD2 (dopamine receptor D2): PMID 17317773, 18354387
- E2F1 (E2F transcription factor 1): PMID 16725311
- EDN1 (endothelin 1): PMID 21334436
- ELF3 (E74 like ETS transcription factor 3): PMID 12746898
- ERAP1 (endoplasmic reticulum aminopeptidase 1): PMID 20103633
- ERAP2 (endoplasmic reticulum aminopeptidase 2): PMID 20103633
- F3 (coagulation factor III, tissue factor): PMID 11057875, 11157486, 19167713, 9867853
- F8 (coagulation factor VIII): PMID 10959692
- FBP1 (fructose-bisphosphatase 1): PMID 11023824
- FGF7 (fibroblast growth factor 7): PMID 9869450
- FOXO3 (forkhead box O3): PMID 19299143
- GADD45G (growth arrest and DNA damage inducible gamma): PMID 23681230
- GCLC (glutamate-cysteine ligase catalytic subunit): PMID 11233143
- GDNF (glial cell derived neurotrophic factor): PMID 9729303
- GRIN1 (glutamate ionotropic receptor NMDA type subunit 1): PMID 15950782
- GSK3A (glycogen synthase kinase 3 alpha): PMID 11579131
- GSK3B (glycogen synthase kinase 3 beta): PMID 11579131
- HAX1 (HCLS1 associated protein X-1): PMID 19679660
- HDAC1 (histone deacetylase 1): PMID 23027620
- HDAC7 (histone deacetylase 7): PMID 21243522
- HES1 (hes family bHLH transcription factor 1): PMID 17876798
- HIF1A (hypoxia inducible factor 1 subunit alpha): PMID 18498249
- HLA-F (major histocompatibility complex, class I, F): PMID 11137213, 9725221
- HMOX1 (heme oxygenase 1): PMID 8016102
- IER3 (immediate early response 3): PMID 12360408
- IGF2BP2 (insulin like growth factor 2 mRNA binding protein 2): PMID 17426251
- IL17A (interleukin 17A): PMID 21243522
- IL21 (interleukin 21): PMID 19617351
- IL2RA (interleukin 2 receptor subunit alpha): PMID 11781710, 9135552
- IL4 (interleukin 4): PMID 12516545
- ITGAX (integrin subunit alpha X): PMID 7678251
- KDM2A (lysine demethylase 2A): PMID 20080798
- MADCAM1 (mucosal vascular addressin cell adhesion molecule 1): PMID 15483224
- MGMT (O-6-methylguanine-DNA methyltransferase): PMID 22675172
- MICA (MHC class I polypeptide-related sequence A): PMID 15494508
- MIF (macrophage migration inhibitory factor): PMID 18710704
- MMP3 (matrix metallopeptidase 3): PMID 11376631
- MT-CO1 (mitochondrially encoded cytochrome c oxidase I): PMID 19570036
- MUC17 (mucin 17, cell surface associated): PMID 16737958
- MUC5AC (mucin 5AC, oligomeric mucus/gel-forming): PMID 19841186
- MUC5B (mucin 5B, oligomeric mucus/gel-forming): PMID 20935193
- MUC6 (mucin 6, oligomeric mucus/gel-forming (gene/pseudogene)): PMID 15979574
- NCOR1 (nuclear receptor corepressor 1): PMID 17876798
- NCOR2 (nuclear receptor corepressor 2): PMID 17876798
- NFKB1 (nuclear factor kappa B subunit 1): PMID 19469019
- NFKBIZ (NFKB inhibitor zeta): PMID 20220144
- NPPB (natriuretic peptide B): PMID 15837525
- NRF1 (nuclear respiratory factor 1): PMID 20587593
- OLFM4 (olfactomedin 4): PMID 18764868
- OLR1 (oxidized low density lipoprotein receptor 1): PMID 15001526
- OPRM1 (opioid receptor mu 1): PMID 18523482
- PCYT2 (phosphate cytidylyltransferase 2, ethanolamine): PMID 18583706
- PDE7A (phosphodiesterase 7A): PMID 12737631
- PGLYRP2 (peptidoglycan recognition protein 2): PMID 16714290
- PIGR (polymeric immunoglobulin receptor): PMID 10803841, 11714807
- PLA2G2A (phospholipase A2 group IIA): PMID 11899260
- POU2F2 (POU class 2 homeobox 2): PMID 9360945
- PPIG (peptidylprolyl isomerase G): PMID 19928584
- PSMB10 (proteasome 20S subunit beta 10): PMID 18694960
- PSMB9 (proteasome 20S subunit beta 9): PMID 18694960
- PTGER4 (prostaglandin E receptor 4): PMID 23300802
- PTGFR (prostaglandin F receptor): PMID 16855208
- PTPN13 (protein tyrosine phosphatase non-receptor type 13): PMID 11696979, 16306044
- PTPN6 (protein tyrosine phosphatase non-receptor type 6): PMID 18948549
- RRM2B (ribonucleotide reductase regulatory TP53 inducible subunit M2B): PMID 11978967
- SAA1 (serum amyloid A1): PMID 23391827
- SFTPA1 (surfactant protein A1): PMID 12040027
- SLC9A2 (solute carrier family 9 member A2): PMID 11254504
- SOCS3 (suppressor of cytokine signaling 3): PMID 23335796
- SQSTM1 (sequestosome 1): PMID 9762895
- STAT4 (signal transducer and activator of transcription 4): PMID 17046972
- TAP1 (transporter 1, ATP binding cassette subfamily B member): PMID 18694960
- TAP2 (transporter 2, ATP binding cassette subfamily B member): PMID 18694960
- TAPBP (TAP binding protein): PMID 18694960
- TBP (TATA-box binding protein): PMID 9023117
- TERT (telomerase reverse transcriptase): PMID 18541630
- TFPI2 (tissue factor pathway inhibitor 2): PMID 12757776
- TGFB1 (transforming growth factor beta 1): PMID 16365456
- TLR9 (toll like receptor 9): PMID 25194054
- TNC (tenascin C): PMID 20723226
- TNFRSF10A (TNF receptor superfamily member 10a): PMID 21243522
- TNFRSF9 (TNF receptor superfamily member 9): PMID 12706838
- TNFSF13B (TNF superfamily member 13b): PMID 16497967
- TNFSF14 (TNF superfamily member 14): PMID 21243522
- TNIP3 (TNFAIP3 interacting protein 3): PMID 18081698
- TP53 (tumor protein p53): PMID 10348347, 11032029
- TRIM21 (tripartite motif containing 21): PMID 23391827
- TRPC1 (transient receptor potential cation channel subfamily C member 1): PMID 16709572
- TSLP (thymic stromal lymphopoietin): PMID 22270071
- VWF (von Willebrand factor): PMID 10848823
- WT1 (WT1 transcription factor): PMID 11243407
